Feist2007_EcMetabol_flux2 (BioModels MODEL3023641273): Glycine and Serine Metabolism
Organism: Escherichia coli
14 reactions and 15 genes.

1. D serine dehydrogenase
   NADP+ + D Serine <=> 2 Aminomalonate semialdehyde + H + Nicotinamide adenine dinucleotide phosphate reduced  (cytosol)
   Genes: ydfG

2. L serine dehydrogenase, EC 1.1.1.276
   NADP+ + L Serine <=> 2 Aminomalonate semialdehyde + H + Nicotinamide adenine dinucleotide phosphate reduced  (cytosol)
   Genes: ydfG

3. glycerate kinase, EC 2.7.1.31
   ATP + R Glycerate => D Glycerate 2 phosphate + ADP + H  (cytosol)
   Genes: garK

4. N methyltryptophan oxidase, EC 1.5.3.2
   N Methyltryptophan + H2O + O2 => Formaldehyde + Hydrogen peroxide + L Tryptophan  (cytosol)
   Genes: solA

5. phosphoglycerate dehydrogenase, EC 1.1.1.95
   3 Phospho D glycerate + NAD+ => 3 Phosphohydroxypyruvate + H + Nicotinamide adenine dinucleotide reduced  (cytosol)
   Genes: serA

6. phosphoserine transaminase, EC 2.6.1.52
   3 Phosphohydroxypyruvate + L Glutamate => 2 Oxoglutarate + O Phospho L serine  (cytosol)
   Genes: serC

7. phosphoserine phosphatase L serine, EC 3.1.3.3
   H2O + O Phospho L serine => Phosphate + L Serine  (cytosol)
   Genes: serB

8. glycine hydroxymethyltransferase reversible, EC 2.1.2.1
   L Serine + 5 6 7 8 Tetrahydrofolate <=> Glycine + H2O + 5 10 Methylenetetrahydrofolate  (cytosol)
   Genes: glyA

9. glycine C acetyltransferase, EC 2.3.1.29
   Acetyl CoA + Glycine <=> L 2 Amino 3 oxobutanoate + CoA  (cytosol)
   Genes: kbl

10. L serine deaminase, EC 4.3.1.17
   L Serine => Ammonium + Pyruvate  (cytosol)
   Genes: tdcG or sdaA or sdaB or tnaA

11. phospho L serine phosphatase periplasmic, EC 3.1.3.3
   H2O + O Phospho L serine => Phosphate + L Serine  (periplasm)
   Genes: aphA

12. sarcosine oxidase, EC 1.5.3.1
   H2O + O2 + Sarcosine => Formaldehyde + Glycine + Hydrogen peroxide  (cytosol)
   Genes: solA

13. D serine deaminase, EC 4.3.1.18
   D Serine => Ammonium + Pyruvate  (cytosol)
   Genes: dsdA Closed in the default model.

14. L threonine dehydrogenase, EC 1.1.1.103
   NAD+ + L Threonine => L 2 Amino 3 oxobutanoate + H + Nicotinamide adenine dinucleotide reduced  (cytosol)
   Genes: tdh